WSB2 (WD repeat and SOCS box containing 2)
Signalling relations curated in SPIKE. Organism: Homo sapiens.

- Interacts with: RPN1 (IP) [PMID 16169070, 16713569]; EZH2 (IP) [PMID 16169070]